# CI-1015
Type: synthetic organic

Targets:
CCK1 receptor [Cckar] (antagonist; pKi 5.3; rat; PMID 9438020)
CCK2 receptor [Cckbr] (antagonist; pIC50 8.5; mouse; PMID 9438020)